Indole alkaloid biosynthesis (pathway)

ModelSEED model template for microbial. Each reaction is followed by the functional roles that bring it into a model.

H2O + Strictosidine <=> Tryptamine + Secologanin (rxn02655; conditional)
H2O + Strictosidine <=> D-Glucose + Strictosidine aglycone (rxn02704; conditional)
NADP + Geissoschizine <=> NADPH + 4,21-Dehydrogeissoschizine (rxn02722; conditional)
4,21-Dehydrogeissoschizine <=> H+ + Cathenamine (rxn04078; gapfilling)
NADPH + 2 H+ + Cathenamine <=> NADP + Ajmalicine (rxn04079; gapfilling)
H2O + Polyneuridine aldehyde <=> CO2 + Methanol + 16-Epivellosimine (rxn04058; conditional)
16-Epivellosimine <=> Vellosimine (rxn04059; gapfilling)
NADP + Sarpagan-17-ol <=> NADPH + H+ + Vellosimine (rxn04060; conditional)
  requires: vellosimine dehydrogenase (EC 1.1.1.273)
NADPH + O2 + 2 H+ + Sarpagan-17-ol <=> H2O + NADP + Sarpagine (rxn04061; conditional)
Strictosidine aglycone <=> Dialdehyde (rxn04076; gapfilling)
Dialdehyde <=> H2O + 4,21-Dehydrocorynantheine aldehyde (rxn04077; gapfilling)
4,21-Dehydrocorynantheine aldehyde <=> 4,21-Dehydrogeissoschizine (rxn04057; gapfilling)
4,21-Dehydrogeissoschizine <=> 19-epi-Cathenamine (rxn04104; gapfilling)
NADPH + H+ + 19-epi-Cathenamine <=> NADP + 19-epi-Ajmalicine (rxn04105; gapfilling)
H+ + Stemmadenine <=> H2O + Tabersonine (rxn04084; gapfilling)
NADPH + O2 + H+ + Tabersonine <=> H2O + NADP + 16-Hydroxytabersonine (rxn04086; conditional)
S-Adenosyl-L-methionine + 16-Hydroxytabersonine <=> S-Adenosyl-homocysteine + H+ + 16-Methoxytabersonine (rxn04114; conditional)
H2O + 16-Methoxytabersonine <=> 16-Methoxy-2,3-dihydro-3-hydroxytabersonine (rxn04087; gapfilling)
S-Adenosyl-L-methionine + 16-Methoxy-2,3-dihydro-3-hydroxytabersonine <=> S-Adenosyl-homocysteine + H+ + Deacetoxyvindoline (rxn02819; conditional)
O2 + 2-Oxoglutarate + Deacetoxyvindoline <=> CO2 + Succinate + Deacetylvindoline (rxn04088; conditional)
Acetyl-CoA + Deacetylvindoline <=> CoA + Vindoline (rxn02311; conditional)
H+ + Vindoline + Catharanthine <=> 3',4'-Anhydrovinblastine (rxn04089; gapfilling)
Stemmadenine <=> H2O + Catharanthine (rxn04085; gapfilling)
H2O + 3',4'-Anhydrovinblastine <=> Vinblastine (rxn04090; gapfilling)
NADP + 17-O-Acetylnorajmaline <=> NADPH + H+ + 1,2-Dihydrovomilenine (rxn04109; conditional)
NADP + 1,2-Dihydrovomilenine <=> NADPH + H+ + Vomilenine (rxn04108; conditional)
UDP-glucose + Vomilenine <=> UDP + H+ + Raucaffricine (rxn04112; conditional)
H2O + Raucaffricine <=> D-Glucose + Vomilenine (rxn02631; conditional)
H2O + 17-O-Acetylnorajmaline <=> Acetate + H+ + Norajmaline (rxn04110; conditional)
S-Adenosyl-L-methionine + Norajmaline <=> S-Adenosyl-homocysteine + Ajmaline (rxn04111; gapfilling)
NADPH + 2 H+ + Cathenamine <=> NADP + Tetrahydroalstonine (rxn04080; gapfilling)
NADPH + O2 + H+ + Tabersonine <=> H2O + NADP + Lochnericine (rxn04097; gapfilling)
H2O + Tabersonine <=> Minovincinine (rxn04100; gapfilling)
Acetyl-CoA + Minovincinine <=> CoA + Echitovenine (rxn04101; gapfilling)
Acetyl-CoA + 16-Epivellosimine <=> CoA + Vinorine (rxn04106; conditional)
NADPH + O2 + H+ + Vinorine <=> H2O + NADP + Vomilenine (rxn04107; conditional)